Hydroxymethylbilane (cpd00755) in ModelSEED biochemistry

formula C40H38N4O17, charge -8, mass 846.0; SMILES O=C([O-])CCc1c[nH]c(Cc2[nH]c(Cc3[nH]c(Cc4[nH]c(CO)c(CC(=O)[O-])c4CCC(=O)[O-])c(CC(=O)[O-])c3CCC(=O)[O-])c(CC(=O)[O-])c2CCC(=O)[O-])c1CC(=O)[O-]; InChIKey WDFJYRZCZIUBPR-UHFFFAOYSA-F

Synonyms: 3,8,13,18-tetrakis(carboxylatomethyl)-19-(hydroxymethyl)bilane-2,7,12,17-tetrapropanoate; preuroporphyrinogen; preuroporphyrinogen octaanion

KEGG C01024; MetaCyc HYDROXYMETHYLBILANE; ChEBI 57845; BiGG hmbil

Formed in:
- H2O + 4 Porphobilinogen => 4 NH3 + Hydroxymethylbilane (rxn00060, EC 2.5.1.61, 4.3.1.8)
- H2O + a [hydroxymethylbilane synthase] ES4 intermediate <=> Hydroxymethylbilane + a holo-[hydroxymethylbilane synthase] (rxn60644)
Consumed in:
- Hydroxymethylbilane <=> H2O + UroporphyrinogenIII (rxn02264, EC 4.2.1.75)
- Hydroxymethylbilane <=> H2O + UroporphyrinogenI (rxn02265)
- 3.5 O2 + 2 H+ + Hydroxymethylbilane => 6 H2O + 6 CO2 + Protoporphyrin (rxn34012, EC 1.3.3.3, 1.3.3.4)
- Hydroxymethylbilane + L-Cysteine-Desulfurases <=> H2O + a [hydroxymethylbilane synthase] ES2 intermediate (rxn57076)